MNXR170950: reaction in the MetaNetX namespace

Reaction: reduced [NADPH--hemoprotein reductase] (MNXM1090405) + O2 (MNXM735438) + (2S)-naringenin (MNXM738152) = oxidized [NADPH--hemoprotein reductase] (MNXM1090406) + (2S)-2-hydroxynaringenin (MNXM746648) + H2O (WATER)
Not balanced or not checked.

The same reaction in each source database:
- Rhea 57588: (2S)-naringenin + reduced [NADPH--hemoprotein reductase] + O2 = (2S)-2-hydroxynaringenin + oxidized [NADPH--hemoprotein reductase] + H2O + H(+)
